KLHL12: innate immunity interactions
Curated in InnateDB. Organism: Homo sapiens.

- CUL3 physically associates with KLHL12 (physical association). anti tag coimmunoprecipitation, epithelial cell, embryonic kidney cell line, PMID 21145461